Drug: Sivopixant (JAN/INN)
KEGG drug D12355

## Properties
  Formula: C25H22ClN5O5
  Exact mass: 507.1309
  Mol weight: 507.92

## Efficacy
  Analgesic, P2X3 receptor antagonist

## Targets
  P2RX3

## Pathways of the targets
  Neuroactive ligand-receptor interaction (hsa04080)

## Class
  Respiratory system agent
  DG03292  Purinergic receptor P2X 3 antagonist

## Classification
  Drug groups > Respiratory system agent > DG03292  Purinergic receptor P2X 3 antagonist
  Target-based classification of drugs > Ion channels > Ligand-gated ion channels > ATP-gated cation channel (P2X) > P2RX3

## Cross-references
  CAS: 2414285-40-6
  PubChem: 497620768
